SPATA12 (Homo sapiens): relations recorded in Comparative Toxicogenomics Database

SPATA12 is affected by N(alpha)-methyl-L-tryptophan [PMID 31054353]; S-(1,2-dichlorovinyl)-L-cysteine [PMID 35811015]; benzo[a]pyrene [PMID 32234424]; bisphenol A [PMID 28582417]; lipopolysaccharide [PMID 35811015].